# ywjB

Organism: Bacillus subtilis 168
Source: DBTBS 4.1

Genes
Genes Synonyms Direction Genome position Function COG ID
ywjB
- 3819220..3819744 COG0262H

Operon evidence: Genome analysis; downstream genes are on the opposite strand
Reference: Presecan E, et al. (1997), Genbank Z49782

Promoters

No Data

Terminator

Terminator sequence Absolute position Position from stop codon Free energy [kcal/mol] Downstream of
AAAAAGGATAGACAGATGTCTATCCTTTTTTGTATGTAAG
     >>>>>>>>    <<<<<<<<
3819194..3819213
7..26
-13.3
ywjB
